Organism: Salmonella heidelberg (strain SL476)

Sub-pathway: lipid IV(A) from (3R)-3-hydroxytetradecanoyl-[acyl-carrier-protein] and UDP-N-acetyl-alpha-D-glucosamine
Step 1 of 6: Acyl-[acyl-carrier-protein]--UDP-N-acetylglucosamine O-acyltransferase, gene lpxA (SeHA_C0266), UniProt B4TK56, EC 2.3.1.129
  a (3R)-hydroxyacyl-[ACP] + UDP-N-acetyl-alpha-D-glucosamine = a UDP-3-O-[(3R)-3-hydroxyacyl]-N-acetyl-alpha-D-glucosamine + holo-[ACP] [RHEA:67812]
  Location: Cytoplasm
  Evidence for the pathway: by sequence model
Step 2 of 6: UDP-3-O-acyl-N-acetylglucosamine deacetylase, gene lpxC (SeHA_C0146), UniProt B4TJ93, EC 3.5.1.108
  a UDP-3-O-[(3R)-3-hydroxyacyl]-N-acetyl-alpha-D-glucosamine + H2O = a UDP-3-O-[(3R)-3-hydroxyacyl]-alpha-D-glucosamine + acetate [RHEA:67816]
  Cofactors: Zn(2+)
  Evidence for the pathway: by sequence model
Step 4 of 6: UDP-2,3-diacylglucosamine hydrolase, gene lpxH (SeHA_C0643), UniProt B4T9M8, EC 3.6.1.54
  UDP-2-N,3-O-bis[(3R)-3-hydroxytetradecanoyl]-alpha-D-glucosamine + H2O = 2-N,3-O-bis[(3R)-3-hydroxytetradecanoyl]-alpha-D-glucosaminyl 1-phosphate + UMP + 2 H(+) [RHEA:25213]
  Cofactors: Mn(2+)
  Location: Cell inner membrane; Peripheral membrane protein; Cytoplasmic side
  Evidence for the pathway: by sequence model
Step 5 of 6: Lipid-A-disaccharide synthase, gene lpxB (SeHA_C0267), UniProt B4TK57, EC 2.4.1.182
  2-N,3-O-bis[(3R)-3-hydroxytetradecanoyl]-alpha-D-glucosaminyl 1-phosphate + UDP-2-N,3-O-bis[(3R)-3-hydroxytetradecanoyl]-alpha-D-glucosamine = lipid A disaccharide (E. coli) + UDP + H(+) [RHEA:22668]
  a lipid X + a UDP-2-N,3-O-bis[(3R)-3-hydroxyacyl]-alpha-D-glucosamine = a lipid A disaccharide + UDP + H(+) [RHEA:67828]
  Evidence for the pathway: by sequence model
Step 6 of 6: Tetraacyldisaccharide 4'-kinase, gene lpxK (SeHA_C1083), UniProt B4TDQ2, EC 2.7.1.130
  a lipid A disaccharide + ATP = a lipid IVA + ADP + H(+) [RHEA:67840]
  Evidence for the pathway: by sequence model

Pathway: lipid IV(A) biosynthesis (glycolipid biosynthesis) in Salmonella heidelberg (strain SL476).
